2-(2-(4-heptylphenyl)ethyl)-6-hydroxy-benzoic acid
Mus musculus, Comparative Toxicogenomics Database, MeSH C000626478

2-(2-(4-heptylphenyl)ethyl)-6-hydroxy-benzoic acid results in decreased expression of mRNA:
- Cybb, Nox1, Nox4 (PMID 29963902)

2-(2-(4-heptylphenyl)ethyl)-6-hydroxy-benzoic acid results in decreased activity of protein:
- Kat5 (PMID 31927229)
- Kat8 (PMID 28323055)

Interactions in context:
- [2-(2-(4-heptylphenyl)ethyl)-6-hydroxy-benzoic acid inhibits the reaction [Sodium Fluoride results in increased acetylation of TRP53 protein]] which results in decreased cleavage of CASP3 protein (PMID 31927229)
- 2-(2-(4-heptylphenyl)ethyl)-6-hydroxy-benzoic acid inhibits the reaction [Lipopolysaccharides results in increased expression of IL12B mRNA] (PMID 28323055)
- 2-(2-(4-heptylphenyl)ethyl)-6-hydroxy-benzoic acid inhibits the reaction [Lipopolysaccharides results in increased expression of IL1B mRNA] (PMID 28323055)
- 2-(2-(4-heptylphenyl)ethyl)-6-hydroxy-benzoic acid inhibits the reaction [Sodium Fluoride results in increased phosphorylation of KAT5 protein] (PMID 31927229)
- 2-(2-(4-heptylphenyl)ethyl)-6-hydroxy-benzoic acid inhibits the reaction [Lipopolysaccharides results in increased expression of NOS2 mRNA] (PMID 28323055)
- 2-(2-(4-heptylphenyl)ethyl)-6-hydroxy-benzoic acid inhibits the reaction [Lipopolysaccharides results in increased expression of TNF mRNA] (PMID 28323055)
- 2-(2-(4-heptylphenyl)ethyl)-6-hydroxy-benzoic acid inhibits the reaction [Sodium Fluoride results in increased acetylation of TRP53 protein] (PMID 31927229)

Effects on cell and tissue processes:
- 2-(2-(4-heptylphenyl)ethyl)-6-hydroxy-benzoic acid results in decreased histone H4 acetylation, in Lung (PMID 28323055)
